A KEGG ortholog group

[Pathways]
- Apoptosis - fly (map04214)
- Apoptosis - multiple species (map04215)

The ortholog described above: Bcl-2 family protein
KEGG ortholog K20017
Symbol: BUFFY

[Genes in model organisms]
- Drosophila melanogaster (fruit fly): 2R:11679492..>11688557 Buffy

[References]
- Quinn L et al. Buffy, a Drosophila Bcl-2 protein, has anti-apoptotic and cell cycle inhibitory functions. EMBO J 22:3568-79 (2003) doi:10.1093/emboj/cdg355
